Reaction: L-Lysyl-protein (MNXM726372) + L-Leucyl-tRNA (MNXM739504) = L-Leucyl-L-lysyl-protein (MNXM730733) + a tRNALeu (MNXM90880)
Not balanced or not checked.
Compounds:
- L-Lysyl-protein (MNXM726372; keggC:C21388), C10H18N4O4*2, charge 0, SMILES [*][C@H](NC(=O)[C@H]([*])NC(=O)[C@@H](N)CCCCN)C(=O)O
- L-Leucyl-tRNA (MNXM739504; keggC:C02047), C26H40N6O17P2*2, charge 0, SMILES [*][C@@H]1O[C@H](CO)[C@@H](OP(=O)(O)OC[C@H]2O[C@@H]([*])[C@H](O)[C@@H]2OP(=O)(O)OC[C@H]2O[C@@H](N3C=NC4=C3N=CN=C4N)[C@H](OC(=O)[C@@H](N)CC(C)C)[C@@H]2O)[C@H]1O
- L-Leucyl-L-lysyl-protein (MNXM730733; keggC:C21387), C16H29N5O5*2, charge 0, SMILES [*][C@H](NC(=O)[C@H]([*])NC(=O)[C@H](CCCCN)NC(=O)[C@@H](N)CC(C)C)C(=O)O
- a tRNALeu (MNXM90880; metacycM:LEU-tRNAs), C28H34N11O21P3*, charge -3, SMILES [*]OP(=O)([O-])OC[C@H]1O[C@@H](N2C=CC(N)=NC2=O)[C@H](O)[C@@H]1OP(=O)([O-])OC[C@H]1O[C@@H](N2C=CC(N)=NC2=O)[C@H](O)[C@@H]1OP(=O)([O-])OC[C@H]1O[C@@H](N2C=NC3=C(N)N=CN=C32)[C@H](O)[C@@H]1O

The same reaction in each source database:
- KEGG: L-Leucyl-tRNA + L-Lysyl-protein <=> tRNA(Leu) + L-Leucyl-L-lysyl-protein

Names: L-leucyl-tRNA(Leu):[protein] N-terminal L-lysine leucyltransferase; lysine/arginine leucyltransferase
EC numbers: 2.3.2.6 (lysine/arginine leucyltransferase)
Source identifiers: KEGG R11443
MetaNetX MNXR114738
